Reaction: (Z)-1-(glutathion-S-yl)-N-hydroxy-omega-(methylsulfanyl)heptan-1-imine (MNXM10429) + H2O (WATER) = 7-methylthioheptanonitrile oxide (MNXM1105006) + glutathione (MNXM490899)
Mass and charge balanced.
Compounds:
- (Z)-1-(glutathion-S-yl)-N-hydroxy-omega-(methylsulfanyl)heptan-1-imine (MNXM10429; metacycM:CPD-12399), C18H31N4O7S2, charge -1, SMILES CSCCCCCC/C(=N/O)SC[C@H](NC(=O)CC[C@H]([NH3+])C(=O)[O-])C(=O)NCC(=O)[O-]
- H2O (WATER; mnx:WATER), H2O, charge 0, SMILES [H]O[H]
- 7-methylthioheptanonitrile oxide (MNXM1105006; seedM:cpd23398), C8H17NO2S, charge 0, SMILES CSCCCCCCC[N+](=O)[O-]
- glutathione (MNXM490899; chebi:57925), C10H16N3O6S, charge -1, SMILES [NH3+][C@@H](CCC(=O)N[C@@H](CS)C(=O)NCC(=O)[O-])C(=O)[O-]

The same reaction in each source database:
- ModelSEED: GSH + H+ + 7-methylthioheptanonitrile oxide = H2O + 7-methylthioheptylhydroximoyl-glutathione

Names: RXN-11425.c

Source identifiers: ModelSEED rxn21814
MetaNetX MNXR191486
